Kinetic measurements of one enzymatic reaction
Rattus norvegicus: alcohol dehydrogenase (EC 1.1.1.1).
  - forward direction; rate law Michaelis-Menten; pH 10, 25 °C; Km(2-Buten-1-ol) 0.0014 M, kcat/Km(2-Buten-1-ol) 1.433e+04 M^-1 s^-1, kcat 20 s^-1

Reaction: NAD+ + 2-Buten-1-ol <-> NADH + 2-Butenal (SABIO-RK)